Oncogenic KRAS blockade therapy: renewed enthusiasm and persistent challenges
Oncogenic KRAS blockade therapy: renewed enthusiasm and persistent challenges. Daolin Tang, et al. Mol Cancer. 2021;20:128. PMC8489073, F6

Mechanisms of adaptation or resistance to KRAS-G12C inhibitors. a. Production of new KRAS-G12C protein. Activation of the pathway involving epidermal growth factor receptor (EGFR)–SH2-containing protein tyrosine phosphatase 2 (SHP2)–SOS Ras/Rac guanine nucleotide exchange factor 1 (SOS1) is necessary to maintain the newly produced KRAS-G12C protein in an active GTP-bound form, which leads to the adaptation of ARS-1620 through the RAF-MEK-extracellular signal regulated kinase (ERK) pathway. The cell cycle regulator aurora kinase A (AURKA) can further enhance KRAS-G12C–mediated activation of mitogen-activated protein kinase (MAPK) effector pathways. b. Activating wild-type NRAS and HRAS. Multiple receptor tyrosine kinases (RTKs), rather than a single RTK, activate wild-type NRAS and HRAS, leading to acquired resistance to ARS-1620 and sotorasib by the RAF-MEK-ERK and the phosphatidylinositol 3-kinase (PI3K)-AKT-mechanistic target of rapamycin (mTOR) pathways. c. Inducing epithelial-to-mesenchymal transition (EMT). The insulin-like growth factor receptor (IGFR)-insulin receptor substrate 1 (IRS1) pathway mediates PI3K activation in a SHP2-independent manner, leading to acquired resistance to sotorasib or ARS-1620 through snail family transcriptional repressor 1 (SNAI1)-mediated EMT. d. Inducting secondary genetic alterations. An analysis of the genetic alterations of patients with acquired adagrasib resistance showed that 45% of the cases had a putative genetic mechanism of drug resistance. In short, acquired KRAS mutations in drug binding sites or oncogenic hotspots, gain-of-function mutations in the MAPK pathway, and loss-of-function mutations in tumor suppressor genes favor the acquisition of resistance to KRAS-G12C inhibitors

Possible Homo sapiens genes, matched automatically to the figure's text: AURKA, EGFR, SOS1, NRAS, HRAS, MTOR, IRS1, IGF1R, SNAI1, KRAS, RET, RIT1, PTEN, NF1
